Organism: Human parainfluenza 3 virus (strain TEX/9305/82)
EC: 3.2.1.18
Specific function: Attaches the virus to sialic acid-containing cell receptors and thereby initiating infection. Binding of HN protein to the receptor induces a conformational change that allows the F protein to trigger virion/cell membranes fusion (By similarity).Neuraminidase activity ensures the efficient spread of the virus by dissociating the mature virions from the neuraminic acid containing glycoproteins.
Domains: HN (PF00423)

Gene Ontology
Biological process: viral entry into host cell; virion attachment to host cell
Cellular component: host cell plasma membrane; virion membrane; viral envelope; integral to membrane
Molecular function: host cell surface receptor binding; exo-alpha-(2->8)-sialidase activity; exo-alpha-(2->6)-sialidase activity; exo-alpha-(2->3)-sialidase activity

References
PMID 2827373

Protein: Hemagglutinin-neuraminidase (gene HN, UniProt P12563, HMDBP14347)